Organism: Rattus norvegicus

Receptors in cell-cell communication lists:
Adgrl1 (Adhesion G protein-coupled receptor L1): listed by ConnectomeDB2025; PMID 22262843
Cbln1 (Cerebellin-1): listed by ConnectomeDB2025; inferred from the human pair; PMID 20537373
Clstn3 (Calsyntenin-3): listed by ConnectomeDB2025; inferred from the human pair; PMID 32434929
Dag1: listed by ConnectomeDB2025; PMID 11470830
Lrrtm1 (Leucine-rich repeat transmembrane neuronal protein 1): listed by ConnectomeDB2025; PMID 20519524
Lrrtm2 (Leucine-rich repeat transmembrane neuronal protein 2): listed by ConnectomeDB2025; inferred from the human pair; PMID 20064387, 39394199
Lrrtm3 (Leucine-rich repeat transmembrane neuronal protein 3): listed by ConnectomeDB2025; inferred from the human pair; PMID 26776509
Lrrtm4 (Leucine-rich repeat transmembrane neuronal protein 4): listed by ConnectomeDB2025; inferred from the human pair; PMID 20064387, 23911103, 31995730
Nlgn1 (Neuroligin-1): listed by ConnectomeDB2025; PMID 9325340
Nlgn2 (Neuroligin-2): listed by ConnectomeDB2025; PMID 17042500
Nlgn3 (Neuroligin-3): listed by ConnectomeDB2025; PMID 17042500, 33758193

Ligand: Nrxn1
Protein name: Neurexin-1